Isopentenyl diphosphate biosynthesis via DXP pathway in Desulfosudis oleivorans (strain DSM 6200 / JCM 39069 / Hxd3) (Desulfococcus oleovorans)

Class: Isoprenoid biosynthesis

Sub-pathway: isopentenyl diphosphate from 1-deoxy-D-xylulose 5-phosphate
Step 1 of 6: 1-deoxy-D-xylulose 5-phosphate reductoisomerase, gene dxr (Dole_0480), UniProt A8ZTM6, EC 1.1.1.267
  1-deoxy-D-xylulose 5-phosphate + NADPH + H(+) => 2-C-methyl-D-erythritol 4-phosphate + NADP(+) [RHEA:13717]
  Cofactors: Mg(2+), Mn(2+)
  Function: Catalyzes the NADPH-dependent rearrangement and reduction of 1-deoxy-D-xylulose-5-phosphate (DXP) to 2-C-methyl-D-erythritol 4-phosphate (MEP).
  Evidence for the pathway: by sequence model
Step 4 of 6: 2-C-methyl-D-erythritol 2,4-cyclodiphosphate synthase, gene ispF (Dole_1666), UniProt A9A0H0, EC 4.6.1.12
  4-CDP-2-C-methyl-D-erythritol 2-phosphate = 2-C-methyl-D-erythritol 2,4-cyclic diphosphate + CMP [RHEA:23864]
  Cofactors: a divalent metal cation
  Evidence for the pathway: by sequence model
